Candidate Homo sapiens genes, from OCR of the figure and alias matching: SDHB, ASIC3, NGF

Caption: ASIC3-dependent nociceptive signaling pathway during inflammation. ASIC3 is expressed in nociceptors, which respond to many pro-inflammatory mediators, such as acidosis (H+), serotonin (5-HT), arachidonic acid (AA), bradykinin (BK), prostaglandin E2 (PGE2), nerve growth factor (NGF), and agmatine (AGM). Both H+ and AGM induce ASIC3 channel activation independently, although they are mutually interacting. AA and hyperosmolarity (H-Osm) indirectly facilitate ASIC3 activation. 5-HT, BK, PGE2, and NGF stimulate ASIC3 expression. The multicolor DRG neurons represent diverse sensory pathways relaying various nociceptive inputs dependent on ASIC3 channels to the spinal dorsal horn (SDH) under inflammation, although the exact distribution profiles of ASIC3 in nerve fibers are unclear. Stimulation of the nociceptor triggers a synaptic response in the SDH, and the noxious stimuli are then transmitted to the supraspinal structures as indicated.
Paper: ASIC3 Channels in Multimodal Sensory Perception. Wei-Guang Li, et al. ACS Chem Neurosci. 2011 Jan 19;2(1):26-37. PMC3369706, F3
Pathway figure: ASIC3-dependent nociceptive signaling pathway during inflammation
